D-myo-inositol (3,4,5,6)-tetrakisphosphate biosynthesis

Organism: Mus musculus
Source: MouseCyc (gene list; steps from MetaCyc)

Identifier: PWY-6365
Pathway class: Cyclitol Biosynthesis
Part of: superpathway of inositol phosphate compounds
Expected taxonomic range: Eukaryota
Key reactions: myo-inositol-1,3,4,5,6-pentakisphosphate 1-phosphatase

Reactions in order:
1. D-myo-inositol (1,3,4)-trisphosphate + ATP => H+ + D-myo-inositol (1,3,4,6)-tetrakisphosphate + ADP (EC 2.7.1.159; 2.7.1.133-RXN)
2. D-myo-inositol (1,3,4,6)-tetrakisphosphate + ATP => H+ + D-myo-inositol 1,3,4,5,6-pentakisphosphate + ADP (EC 2.7.1.140; 2.7.1.140-RXN)
3. D-myo-inositol 1,3,4,5,6-pentakisphosphate + H2O => D-myo-inositol (3,4,5,6)-tetrakisphosphate + phosphate (EC 3.1.3.-; RXN-10955)
4. H+ + D-myo-inositol 1,3,4,5,6-pentakisphosphate + ADP => D-myo-inositol (3,4,5,6)-tetrakisphosphate + ATP (EC 2.7.1.134; 2.7.1.134-RXN)
   follows step 2

Genes (1): Itpk1
